Curated chemical-gene interactions, Comparative Toxicogenomics Database
Organism: Homo sapiens

The compound results in increased expression of mRNA:
- BMP6, CXCL8, EREG, IL1A, IL1B, IL24, MET, PID1, PTGS2, SLC7A11, SLPI, TNFAIP6 (PMID 32816093)

The compound results in decreased activity of protein:
- ABCB4 (PMID 28437613)

Interactions in context:
- the compound inhibits the reaction [SLC22A2 protein results in increased uptake of 4-(4-dimethylaminostyryl)-1-methylpyridinium] (PMID 21599003)

Compound: Procyclidine (MeSH D011352)
